PA2384 regulon
Pseudomonas aeruginosa PAO1, Abasy Atlas

Regulator gene: hypothetical protein

Targets (6):
- PA4896, RNA polymerase sigma factor: strong evidence
- PA3410, ECF subfamily sigma-70 factor: strong evidence
- vreI (PA0675), ECF sigma factor VreI: strong evidence
- pvdS (PA2426), extracytoplasmic-function sigma-70 factor: strong evidence
- sigX (PA1776), RNA polymerase sigma factor SigX: strong evidence
- PA1300, ECF subfamily sigma-70 factor: strong evidence
